Premithramycin A1 (cpd09137) in ModelSEED biochemistry

formula C27H27O12, charge -1, mass 543.0; SMILES CO[C@@H]1C([O-])=C(C(C)=O)C(=O)[C@@]2(O[C@H]3C[C@@H](O)[C@H](O)[C@@H](C)O3)C(=O)c3c(cc4cc(O)cc(O)c4c3O)C[C@@H]12; InChIKey RPAFQXAVFGSQFL-NYJNVLOGSA-M

KEGG C12384; MetaCyc CPD-13966

Formed in:
- Premithramycinone + dTDP-beta-D-olivose <=> H+ + dTDP + Premithramycin A1 (rxn04548)
- dTDP-D-olivose + Premithramycinone <=> H+ + dTDP + Premithramycin A1 (rxn13989, EC 2.4.1.-)
- H2O [inside] + ATP [inside] + Premithramycin A1 [inside] => ADP [inside] + Phosphate [inside] + H+ [inside] + Premithramycin A1 [outside] (rxn18788, EC 3.6.3.44)
Consumed in:
- Premithramycin A1 + dTDP-beta-D-oliose <=> H+ + dTDP + Premithramycin A2' (rxn04549, EC 2.4.1.-)